Metabolic response induced by parasitic plant-fungus interactions hinder amino sugar and nucleotide sugar metabolism in the host
Metabolic response induced by parasitic plant-fungus interactions hinder amino sugar and nucleotide sugar metabolism in the host. Dong-Kyu Lee, et al. Sci Rep. 2016;6:37434. PMC5124995, F2

Mapping of metabolic alterations for FMM (a), GM (b) and PGI (c). Metabolites (p-value < 0.05, marked with an asterisk) between control (green) and parasitized (red) leaves are colored based on their PPMCC values, ranging from −1 (negative correlation, red) to +1 (positive correlation, blue), against ANM supply metabolites (yellow). Values shown are the mean + S.D., with 30 replicates for each group.
